Relations of Homo sapiens CYP24A1 in Recon X, through Pathway Commons
The pairs below are inferred automatically from reactions and complexes. Any citations are for those, not for the pair itself.

CYP24A1 catalyses a step that follows the step catalysed by CYP27A1 [PMID 7690968, 8266831, 11012668, 15358094].
CYP24A1 catalyses a step that precedes the step catalysed by BCKDHA [PMID 9665099, 11012668, 11013238]; BCKDHB [PMID 9665099, 11012668, 11013238]; CAT [PMID 1657986, 3755525, 11012668]; DLD [PMID 9665099, 11012668, 11013238]; GPX4 [PMID 11012668, 12427732]; PRDX3 [PMID 11012668, 12427732].
CYP24A1 controls consumption of (1S)-1,25-dihydroxy-24-oxocalciol [PMID 11012668]; (23S)-23,25,26-trihydroxycalciol [PMID 11012668]; (24R)-24,25-dihydroxycalciol [PMID 11012668]; 24,25,26,27-Tetranor-23-oxo-hydroxyvitamin D3 [PMID 11012668]; 25-Hydroxyvitamin D3-26,23-lactol [PMID 11012668]; 25-hydroxyvitamin D2 [PMID 8266831, 15358094]; calcidiol [PMID 8266831, 11012668, 15358094].
CYP24A1 controls production of (1S)-1,23,25-trihydroxy-24-oxocalciol [PMID 11012668]; (23S)-23,25,26-trihydroxycalciol [PMID 11012668]; (23S)-23,25-dihydroxycalciol [PMID 11012668]; (24R)-24,25-dihydroxycalciol [PMID 8266831, 15358094]; 25-Hydroxyvitamin D3-26,23-lactol [PMID 11012668]; 25-Hydroxyvitamin D3-26,23-lactone [PMID 11012668]; hydrogen peroxide [PMID 11012668].